Binding to ACE2 leads to Neuroinflammation
Key event relationship 2286, AOP-Wiki
Upstream event: Binding to ACE2
Downstream event: Neuroinflammation

Taxa (evidence): human (high), mouse (high)
Life stages: Adults (high)
Sex: Mixed (high)

Part of:
- Binding of Sars-CoV-2 spike protein to ACE 2 receptors expressed on brain cells (neuronal and non-neuronal) leads to neuroinflammation resulting in encephalitis (AOP 374)

Description:
Some cytokines released in the blood circulation can cross the BBB and activate the resident brain immune cells like microglia and astrocytes to produce neural cytokines, further worsening the condition (Tjalkens et al. 2017). Astrocytes regulate a wide variety of functions, which may aggravate neuroinflammation. Activated microglia may engulf the neighboring neurons on activation (Mariani et al. 2009; Mahmoud et al. 2019).
Furthermore, microglia are the primary source of pro-inflammatory cytokines, nitric oxide, prostaglandin E2, and reactive oxygen and nitrogen species (Mariani et al. 2009). Microglia express ACE-2, along with ACE and AT1 (Cui et al. 2019). These receptors play a significant role in microglia activation and balance the pro-inflammatory or anti-inflammatory effects (Jackson L, et al. 2018) (Murta et al., 2020). More specifically, SARS-CoV-2 infection can hamper the ACE-2-mediated signaling, creating a glitch in the AT1 receptor-mediated path, thereby inducing a pro-inflammatory response (Jackson L, et al. 2018). In vivo studies suggest induction of pro-inflammatory cytokines in microglia and the mouse brain and spinal cord (Li et al. 2004). The situation becomes dreadful when the pro-inflammatory substances produced by astrocytes and microglia fenestrate the BBB (Mariani et al. 2009; Mahmoud et al. 2019).
It was found that the level of neurovirulence of the virus correlates with its differential ability to induce proinflammatory cytokines (interleukin 12 [IL-12] p40, tumor necrosis factor alpha, IL-6, IL-15, and IL-1beta) in astrocytes and microglia and in mouse brains and spinal cords. These findings suggest that coronavirus neurovirulence may depend on a novel discriminatory ability of astrocytes and microglia to induce a proinflammatory response in the CNS (Li et al. 2004).

References:
Cui C, et al. Vitamin D receptor activation regulates microglia polarization and oxidative stress in spontaneously hypertensive rats and angiotensin II-exposed microglial cells: role of renin-angiotensin system. Redox Biol. 2019;26:101295.
Jackson L, et al. Within the brain: the renin angiotensin system. Int J Mol Sci. 2018;19.
Li Y, et al. E. Coronavirus neurovirulence correlates with the ability of the virus to induce proinflammatory cytokine signals from astrocytes and microglia. J Virol. 2004;78:3398–3406.
Mahmoud S, et al. Astrocytes maintain glutamate homeostasis in the CNS by controlling the balance between glutamate uptake and release. Cells. 2019 Feb 20;8(2):184.
Mariani MM, Kielian T. Microglia in infectious diseases of the central nervous system. J Neuroimmune Pharmacol. 2009;4:448– 61.
Murta et al. Severe Acute Respiratory Syndrome Coronavirus 2 Impact on the Central Nervous System: Are Astrocytes and Microglia Main Players or Merely Bystanders? ASN Neuro. 2020. PMID: 32878468
Tjalkens RB, et al. Inflammatory activation of microglia and astrocytes in manganese neurotoxicity. Adv Neurobiol. 2017;18:159–81.